H3-4
Organism: Homo sapiens

Complexes listed under this subunit:
1. BRPF1, H3-4 [PDB; PDB:3mo8]
2. H3-4, UHRF1 x2 [PDB; PDB:3t6r]
3. H3-4 x2, KAT6B x2 [PDB; PDB:6oie]
4. H3-4 x6, PHF19 x6 [PDB; PDB:6wau]
5. KDM1A, H3-4, RCOR1 [PDB; PDB:2v1d]
6. PHF1 x30, H3-4 x30 [PDB; PDB:6wat]
7. KDM4A x2, H3-4 x2 [PDB; PDB:4v2w, PDB:2ybs, PDB:4v2v, PDB:2ybp]